Pathway: peptidoglycan recycling
Organism: Vibrio cholerae serotype O1 (strain ATCC 39541 / Classical Ogawa 395 / O395)

Class: Cell wall biogenesis

Member: Beta-hexosaminidase, gene nagZ (VC0395_A0223), UniProt A5F8Y1, EC 3.2.1.52
  Hydrolysis of terminal non-reducing N-acetyl-D-hexosamine residues in N-acetyl-beta-D-hexosaminides.
  Location: Cytoplasm
  Function: Plays a role in peptidoglycan recycling by cleaving the terminal beta-1,4-linked N-acetylglucosamine (GlcNAc) from peptide-linked peptidoglycan fragments, giving rise to free GlcNAc, anhydro-N-acetylmuramic acid and anhydro-N-acetylmuramic acid-linked peptides.
  Evidence for the pathway: by sequence model
